Particulate Matter (part 10 of 42)
Mus musculus, Comparative Toxicogenomics Database, MeSH D052638

- [Air Pollutants results in increased abundance of Particulate Matter] which results in increased expression of DDX60 mRNA (PMID 36008994)
- [Particulate Matter results in increased abundance of Nitrates] which results in increased expression of DEDD2 mRNA (PMID 35964746)
- [Air Pollutants results in increased abundance of Particulate Matter] which results in increased expression of DEFB6 mRNA (PMID 29883952)
- [Air Pollutants results in increased abundance of Particulate Matter] which results in increased expression of DEK mRNA (PMID 32579111)
- [Particulate Matter results in increased abundance of Nitrates] which results in increased expression of DELE1 mRNA (PMID 35964746)
- [Air Pollutants results in increased abundance of Particulate Matter] which results in increased expression of DENND10 mRNA (PMID 32579111)
- [Particulate Matter results in increased abundance of Nitrates] which results in increased expression of DENND10 mRNA (PMID 35964746)
- [Air Pollutants results in increased abundance of Particulate Matter] which results in increased expression of DENND1A mRNA (PMID 32579111)
- [Air Pollutants results in increased abundance of Particulate Matter] which results in increased expression of DENND1C mRNA (PMID 34416640)
- [Particulate Matter results in increased abundance of Nitrates] which results in increased expression of DENND1C mRNA (PMID 35964746)
- [Particulate Matter results in increased abundance of Nitrates] which results in increased expression of DENND4B mRNA (PMID 35964746)
- [Air Pollutants results in increased abundance of Particulate Matter] which results in increased expression of DENND6B mRNA (PMID 32579111)
- [Air Pollutants results in increased abundance of Particulate Matter] which results in decreased expression of DEPDC1A mRNA (PMID 36008994)
- [Air Pollutants results in increased abundance of Particulate Matter] which results in decreased expression of DEPDC1B mRNA (PMID 36008994)
- [Air Pollutants results in increased abundance of Particulate Matter] which results in increased expression of DEPP1 mRNA (PMID 32846909)
- [Particulate Matter results in increased abundance of Nitrates] which results in increased expression of DERL1 mRNA (PMID 35964746)
- [Air Pollutants results in increased abundance of Particulate Matter] which results in decreased expression of DERL3 mRNA (PMID 29883952)
- [Air Pollutants results in increased abundance of Particulate Matter] which results in increased expression of DES mRNA (PMID 32780721)
- [Air Pollutants results in increased abundance of Particulate Matter] which results in decreased expression of DGAT1 mRNA (PMID 39180775)
- [Air Pollutants results in increased abundance of Particulate Matter] which results in increased expression of DGCR2 mRNA (PMID 32579111)
- [Air Pollutants results in increased abundance of Particulate Matter] which results in increased expression of DGKB mRNA (PMID 29883952)
- [Particulate Matter results in increased abundance of Nitrates] which results in increased expression of DGKD mRNA (PMID 35964746)
- [Air Pollutants results in increased abundance of Particulate Matter] which results in increased expression of DGKQ mRNA (PMID 32579111)
- [Air Pollutants results in increased abundance of Particulate Matter] which results in increased expression of DGKZ mRNA (PMID 32579111)
- [Particulate Matter results in increased abundance of Nitrates] which results in increased expression of DGKZ mRNA (PMID 35964746)
- [Air Pollutants results in increased abundance of Particulate Matter] which results in decreased expression of DHCR24 mRNA (PMID 32780721)
- [Air Pollutants results in increased abundance of Particulate Matter] which results in increased expression of DHCR24 mRNA (PMID 32579111)
- [Particulate Matter results in increased abundance of Nitrates] which results in increased expression of DHCR24 mRNA (PMID 35964746)
- [Air Pollutants results in increased abundance of Particulate Matter] which results in decreased expression of DHCR7 mRNA (PMID 29883952)
- [Air Pollutants results in increased abundance of Particulate Matter] which results in increased expression of DHRS9 mRNA (PMID 34356074)
- [Particulate Matter results in increased abundance of Nitrates] which results in increased expression of DHX16 mRNA (PMID 35964746)
- [Air Pollutants results in increased abundance of Particulate Matter] which results in increased expression of DHX35 mRNA (PMID 32579111)
- [Air Pollutants results in increased abundance of Particulate Matter] which results in increased expression of DHX38 mRNA (PMID 32579111)
- [Particulate Matter results in increased abundance of Nitrates] which results in increased expression of DHX57 mRNA (PMID 35964746)
- [Particulate Matter results in increased abundance of Nitrates] which results in increased expression of DHX8 mRNA (PMID 35964746)
- [Air Pollutants results in increased abundance of Particulate Matter] which results in increased expression of DIAPH1 mRNA (PMID 32579111)
- [Air Pollutants results in increased abundance of Particulate Matter] which results in decreased expression of DIAPH3 mRNA (PMID 36008994)
- [Air Pollutants results in increased abundance of Particulate Matter] which results in increased expression of DIDO1 mRNA (PMID 32579111)
- [Air Pollutants results in increased abundance of Particulate Matter] which results in decreased expression of DIRAS1 mRNA (PMID 29883952)
- [Air Pollutants results in increased abundance of Particulate Matter] which results in decreased expression of DKK1 mRNA (PMID 34327871)
- [Air Pollutants results in increased abundance of Particulate Matter] which results in decreased expression of DKK2 mRNA (PMID 29883952)
- [Particulate Matter results in increased abundance of Nitrates] which results in increased expression of DLAT mRNA (PMID 35964746)
- [Soot results in increased abundance of Particulate Matter] which results in increased expression of DLC1 mRNA (PMID 37981204)
- [Air Pollutants results in increased abundance of Particulate Matter] which results in increased expression of DLD mRNA (PMID 32579111)
- [Air Pollutants results in increased abundance of Particulate Matter] which results in decreased expression of DLG4 protein (PMID 39180775)
- [lipopolysaccharide, E coli O55-B5 co-treated with Particulate Matter] results in increased expression of DLG5 mRNA (PMID 15522845)
- [Air Pollutants results in increased abundance of Particulate Matter] which results in increased expression of DLGAP2 mRNA (PMID 32579111)
- [Air Pollutants results in increased abundance of Particulate Matter] which results in increased expression of DLGAP3 mRNA (PMID 32579111)
- [Air Pollutants results in increased abundance of Particulate Matter] which results in increased expression of DLGAP4 mRNA (PMID 32579111)
- [Particulate Matter results in increased abundance of Nitrates] which results in increased expression of DLGAP4 mRNA (PMID 35964746)
- [Air Pollutants results in increased abundance of Particulate Matter] which results in decreased expression of DLGAP5 mRNA (PMID 36008994)
- [Vehicle Emissions results in increased abundance of Particulate Matter] which results in decreased expression of DLK1 mRNA (PMID 34429070)
- [Air Pollutants results in increased abundance of Particulate Matter] which affects the expression of DLX1 mRNA (PMID 32636363)
- [Particulate Matter results in increased abundance of Nitrates] which results in increased expression of DMAC1 mRNA (PMID 35964746)
- [Air Pollutants results in increased abundance of Particulate Matter] which affects the expression of DMC1 mRNA (PMID 32636363)
- [Air Pollutants results in increased abundance of Particulate Matter] which results in increased expression of DMD mRNA (PMID 32780721)
- [Vehicle Emissions results in increased abundance of Particulate Matter] which results in increased expression of DMPK mRNA (PMID 36246901)
- [DMRT1 gene mutant form affects the susceptibility to Particulate Matter] which results in increased expression of DMRT1 mRNA (PMID 21222557, 21222557)
- [Air Pollutants results in increased abundance of Particulate Matter] which results in decreased expression of DNAH7A mRNA (PMID 29883952)
- [Particulate Matter results in increased abundance of Nitrates] which results in increased expression of DNAJA1 mRNA (PMID 35964746)
- [Air Pollutants results in increased abundance of Particulate Matter] which results in increased expression of DNAJA2 mRNA (PMID 32579111)
- [Particulate Matter results in increased abundance of Nitrates] which results in increased expression of DNAJA2 mRNA (PMID 35964746)
- [Particulate Matter results in increased abundance of Nitrates] which results in increased expression of DNAJA3 mRNA (PMID 35964746)
- [Particulate Matter results in increased abundance of Nitrates] which results in increased expression of DNAJB1 mRNA (PMID 35964746)
- [Particulate Matter results in increased abundance of Nitrates] which results in increased expression of DNAJB11 mRNA (PMID 35964746)
- [Particulate Matter results in increased abundance of Nitrates] which results in increased expression of DNAJC14 mRNA (PMID 35964746)
- [Air Pollutants results in increased abundance of Particulate Matter] which results in increased expression of DNAJC15 mRNA (PMID 32579111)
- [Air Pollutants results in increased abundance of Particulate Matter] which results in increased expression of DNAJC16 mRNA (PMID 32579111)
- [Particulate Matter results in increased abundance of Nitrates] which results in increased expression of DNAJC2 mRNA (PMID 35964746)
- [Particulate Matter results in increased abundance of Nitrates] which results in increased expression of DNAJC7 mRNA (PMID 35964746)
- [Particulate Matter results in increased abundance of Nitrates] which results in increased expression of DNAJC9 mRNA (PMID 35964746)
- [Particulate Matter results in increased abundance of Nitrates] which results in increased expression of DNASE1L1 mRNA (PMID 35964746)
- [Vehicle Emissions results in increased abundance of Particulate Matter] which results in increased expression of DNER mRNA (PMID 34429070)
- [Particulate Matter results in increased abundance of Nitrates] which results in increased expression of DNLZ mRNA (PMID 35964746)
- [Air Pollutants results in increased abundance of Particulate Matter] which results in increased expression of DNM1 mRNA (PMID 32579111)
- [Vehicle Emissions results in increased abundance of Particulate Matter] which results in decreased expression of DNM1 mRNA (PMID 36246901)
- [Air Pollutants results in increased abundance of Particulate Matter] which results in increased expression of DNM1L protein (PMID 33780121)
- [Particulate Matter co-treated with Sulfur Dioxide co-treated with Nitrogen Dioxide] results in increased expression of DNM1L protein (PMID 27521637)
- [Particulate Matter results in increased abundance of Nitrates] which results in increased expression of DNM1L mRNA (PMID 35964746)
- [Air Pollutants results in increased abundance of Particulate Matter] which results in increased expression of DNM2 mRNA (PMID 32579111)
- [Air Pollutants results in increased abundance of Particulate Matter] which results in increased expression of DNM3 mRNA (PMID 29883952)
- [Air Pollutants results in increased abundance of Particulate Matter] which results in increased expression of DNMBP mRNA (PMID 32579111)
- 2-(2-amino-3-methoxyphenyl)-4H-1-benzopyran-4-one inhibits the reaction [Particulate Matter promotes the reaction [[ovalbumin-alum co-treated with Ovalbumin] results in increased expression of DNMT1 protein]] (PMID 30481581)
- 2-(2-amino-3-methoxyphenyl)-4H-1-benzopyran-4-one inhibits the reaction [Particulate Matter results in increased expression of DNMT1 protein] (PMID 30481581)
- Decitabine inhibits the reaction [Particulate Matter promotes the reaction [[ovalbumin-alum co-treated with Ovalbumin] results in increased expression of DNMT1 protein]] (PMID 30481581)
- Decitabine inhibits the reaction [Particulate Matter results in increased expression of DNMT1 protein] (PMID 30481581)
- mito-carboxy proxyl inhibits the reaction [Particulate Matter results in increased expression of DNMT1 mRNA] (PMID 22355787)
- mito-carboxy proxyl inhibits the reaction [Particulate Matter results in increased expression of DNMT1 protein] (PMID 22355787)
- [ovalbumin-alum co-treated with Ovalbumin] promotes the reaction [Particulate Matter results in increased expression of DNMT1 protein] (PMID 30481581)
- Particulate Matter promotes the reaction [[ovalbumin-alum co-treated with Ovalbumin] results in increased expression of DNMT1 protein] (PMID 30481581)
- pyrazolanthrone inhibits the reaction [Particulate Matter results in increased expression of DNMT1 protein] (PMID 22355787)
- [Soot results in increased abundance of Particulate Matter] which results in increased expression of DNMT1 mRNA (PMID 37981204)
- 2-(2-amino-3-methoxyphenyl)-4H-1-benzopyran-4-one inhibits the reaction [Particulate Matter promotes the reaction [[ovalbumin-alum co-treated with Ovalbumin] results in increased expression of DNMT3A protein]] (PMID 30481581)
- 2-(2-amino-3-methoxyphenyl)-4H-1-benzopyran-4-one inhibits the reaction [Particulate Matter results in increased expression of DNMT3A protein] (PMID 30481581)
- Decitabine inhibits the reaction [Particulate Matter promotes the reaction [[ovalbumin-alum co-treated with Ovalbumin] results in increased expression of DNMT3A protein]] (PMID 30481581)
- Decitabine inhibits the reaction [Particulate Matter results in increased expression of DNMT3A protein] (PMID 30481581)
- [ovalbumin-alum co-treated with Ovalbumin] promotes the reaction [Particulate Matter results in increased expression of DNMT3A protein] (PMID 30481581)
- Particulate Matter promotes the reaction [[ovalbumin-alum co-treated with Ovalbumin] results in increased expression of DNMT3A protein] (PMID 30481581)
- 2-(2-amino-3-methoxyphenyl)-4H-1-benzopyran-4-one inhibits the reaction [Particulate Matter promotes the reaction [[ovalbumin-alum co-treated with Ovalbumin] results in increased expression of DNMT3B protein]] (PMID 30481581)
- 2-(2-amino-3-methoxyphenyl)-4H-1-benzopyran-4-one inhibits the reaction [Particulate Matter results in increased expression of DNMT3B protein] (PMID 30481581)
- Acetylcysteine inhibits the reaction [[Vehicle Emissions results in increased abundance of Particulate Matter] which results in decreased expression of DNMT3B protein] (PMID 31551408)
- Decitabine inhibits the reaction [Particulate Matter promotes the reaction [[ovalbumin-alum co-treated with Ovalbumin] results in increased expression of DNMT3B protein]] (PMID 30481581)
- Decitabine inhibits the reaction [Particulate Matter results in increased expression of DNMT3B protein] (PMID 30481581)
- [ovalbumin-alum co-treated with Ovalbumin] promotes the reaction [Particulate Matter results in increased expression of DNMT3B protein] (PMID 30481581)
- Particulate Matter promotes the reaction [[ovalbumin-alum co-treated with Ovalbumin] results in increased expression of DNMT3B protein] (PMID 30481581)
- [Vehicle Emissions results in increased abundance of Particulate Matter] which results in decreased expression of DNMT3B protein (PMID 31551408)
- [Air Pollutants results in increased abundance of Particulate Matter] which results in decreased expression of DNPEP mRNA (PMID 29883952)
- [Air Pollutants results in increased abundance of Particulate Matter] which affects the expression of DOC2B mRNA (PMID 32636363)
- [Particulate Matter results in increased abundance of Nitrates] which results in increased expression of DOCK10 mRNA (PMID 35964746)
- [Particulate Matter results in increased abundance of Nitrates] which results in increased expression of DOCK11 mRNA (PMID 35964746)
- [Air Pollutants results in increased abundance of Particulate Matter] which results in increased expression of DOCK9 mRNA (PMID 34356074)
- [Particulate Matter results in increased abundance of Nitrates] which results in increased expression of DOHH mRNA (PMID 35964746)
- [Particulate Matter results in increased abundance of Nitrates] which results in increased expression of DOK1 mRNA (PMID 35964746)
- [Particulate Matter results in increased abundance of Nitrates] which results in increased expression of DOK3 mRNA (PMID 35964746)
- [Air Pollutants results in increased abundance of Particulate Matter] which results in increased expression of DOT1L mRNA (PMID 32579111)
- [Particulate Matter results in increased abundance of Nitrates] which results in increased expression of DPAGT1 mRNA (PMID 35964746)
- [Particulate Matter results in increased abundance of Nitrates] which results in increased expression of DPF2 mRNA (PMID 35964746)
- [Air Pollutants results in increased abundance of Particulate Matter] which results in increased expression of DPH3 mRNA (PMID 32579111)
- [Particulate Matter results in increased abundance of Nitrates] which results in increased expression of DPM2 mRNA (PMID 35964746)
- [Particulate Matter results in increased abundance of Nitrates] which results in increased expression of DPM3 mRNA (PMID 35964746)
- [Particulate Matter results in increased abundance of Nitrates] which results in increased expression of DPP3 mRNA (PMID 35964746)
- [Air Pollutants results in increased abundance of Particulate Matter] which results in increased expression of DPP9 mRNA (PMID 32579111)
- [Air Pollutants results in increased abundance of Particulate Matter] which results in increased expression of DPY30 mRNA (PMID 32579111)
- [Particulate Matter results in increased abundance of Nitrates] which results in increased expression of DPY30 mRNA (PMID 35964746)
- [Air Pollutants results in increased abundance of Particulate Matter] which results in increased expression of DPYSL4 mRNA (PMID 32579111)
- [Particulate Matter results in increased abundance of Nitrates] which results in increased expression of DR1 mRNA (PMID 35964746)
- [Air Pollutants results in increased abundance of Particulate Matter] which results in increased expression of DRAM1 mRNA (PMID 30682754)
- [Particulate Matter results in increased abundance of Nitrates] which results in increased expression of DRAP1 mRNA (PMID 35964746)
- [Particulate Matter results in increased abundance of Nitrates] which results in increased expression of DRAXIN mRNA (PMID 35964746)
- [Particulate Matter results in increased abundance of 1,12-benzoperylene] which results in decreased expression of DRD1 mRNA (PMID 38739786)
- [Particulate Matter results in increased abundance of benz(a)anthracene] which results in decreased expression of DRD1 mRNA (PMID 38739786)
- [Particulate Matter results in increased abundance of Benzo(a)pyrene] which results in decreased expression of DRD1 mRNA (PMID 38739786)
- [Particulate Matter results in increased abundance of benzo(b)fluoranthene] which results in decreased expression of DRD1 mRNA (PMID 38739786)
- [Particulate Matter results in increased abundance of benzo(k)fluoranthene] which results in decreased expression of DRD1 mRNA (PMID 38739786)
- [Vehicle Emissions results in increased abundance of Particulate Matter] which results in increased expression of DSC3 mRNA (PMID 34429070)
- [Vehicle Emissions results in increased abundance of Particulate Matter] which affects the expression of DSG1A mRNA (PMID 36293318)
- [Air Pollutants results in increased abundance of Particulate Matter] which results in decreased expression of DSN1 mRNA (PMID 36008994)
- [Air Pollutants results in increased abundance of Particulate Matter] which results in increased expression of DSTN mRNA (PMID 32579111)
- [Particulate Matter results in increased abundance of Nitrates] which results in increased expression of DSTN mRNA (PMID 35964746)
- [Particulate Matter results in increased abundance of Nitrates] which results in increased expression of DTD1 mRNA (PMID 35964746)
- [Air Pollutants results in increased abundance of Particulate Matter] which results in decreased expression of DTL mRNA (PMID 36008994)
- [Air Pollutants results in increased abundance of Particulate Matter] which results in increased expression of DTNA mRNA (PMID 32780721)
- [Particulate Matter results in increased abundance of Nitrates] which results in increased expression of DTNBP1 mRNA (PMID 35964746)
- [Particulate Matter results in increased abundance of Nitrates] which results in increased expression of DTX1 mRNA (PMID 35964746)
- [Particulate Matter results in increased abundance of Nitrates] which results in increased expression of DUS3L mRNA (PMID 35964746)
- [Air Pollutants results in increased abundance of Particulate Matter] which results in decreased expression of DUSP1 mRNA (PMID 39002939)
- [Air Pollutants results in increased abundance of Particulate Matter] which results in increased expression of DUSP1 mRNA (PMID 32846909)
- [Air Pollutants results in increased abundance of Particulate Matter] which results in increased expression of DUSP10 mRNA (PMID 34356074)
- [Air Pollutants results in increased abundance of Particulate Matter] which results in increased expression of DUSP16 mRNA (PMID 36008994)
- [Particulate Matter results in increased abundance of Nitrates] which results in increased expression of DUSP23 mRNA (PMID 35964746)
- [Particulate Matter results in increased abundance of Nitrates] which results in increased expression of DUSP3 mRNA (PMID 35964746)
- [Air Pollutants results in increased abundance of Particulate Matter] which results in increased expression of DUSP4 mRNA (PMID 36008994)
- [Air Pollutants results in increased abundance of Particulate Matter] which results in increased expression of DUSP5 mRNA (PMID 36008994)
- [Air Pollutants results in increased abundance of Particulate Matter] which results in increased expression of DUSP7 mRNA (PMID 32579111)
- [Particulate Matter results in increased abundance of Nitrates] which results in increased expression of DUSP7 mRNA (PMID 35964746)
- [Air Pollutants results in increased abundance of Particulate Matter] which results in increased expression of DUSP8 mRNA (PMID 32579111)
- [Particulate Matter results in increased abundance of Nitrates] which results in increased expression of DUT mRNA (PMID 35964746)
- [Air Pollutants results in increased abundance of Particulate Matter] which results in increased expression of DVL3 mRNA (PMID 32579111)
- [Air Pollutants results in increased abundance of Particulate Matter] which results in increased expression of DYM mRNA (PMID 32579111)
- [Air Pollutants results in increased abundance of Particulate Matter] which results in increased expression of DYNC1H1 mRNA (PMID 32579111)
- [Soot results in increased abundance of Particulate Matter] which results in increased expression of DYNC1H1 mRNA (PMID 37981204)
- [Air Pollutants results in increased abundance of Particulate Matter] which results in decreased expression of DYNC1LI2 mRNA (PMID 29883952)
- [Particulate Matter results in increased abundance of Nitrates] which results in increased expression of DYNC1LI2 mRNA (PMID 35964746)
- [Particulate Matter results in increased abundance of Nitrates] which results in increased expression of DYNLL2 mRNA (PMID 35964746)
- [Particulate Matter results in increased abundance of Nitrates] which results in increased expression of DYNLRB1 mRNA (PMID 35964746)
- [Air Pollutants results in increased abundance of Particulate Matter] which results in increased expression of DYRK1B mRNA (PMID 32579111)
- [Air Pollutants results in increased abundance of Particulate Matter] which results in increased expression of DYSF mRNA (PMID 34356074)
- [Particulate Matter results in increased abundance of Nitrates] which results in increased expression of E2F4 mRNA (PMID 35964746)
- [Air Pollutants results in increased abundance of Particulate Matter] which results in decreased expression of E2F8 mRNA (PMID 36008994)
- [Air Pollutants results in increased abundance of Particulate Matter] which results in decreased expression of E4F1 mRNA (PMID 29883952)
- [Particulate Matter results in increased abundance of Nitrates] which results in increased expression of E4F1 mRNA (PMID 35964746)
- [Air Pollutants results in increased abundance of Particulate Matter] which results in increased expression of EBAG9 mRNA (PMID 29883952, 32579111)
- [Particulate Matter results in increased abundance of Nitrates] which results in increased expression of ECD mRNA (PMID 35964746)
- [Vehicle Emissions results in increased abundance of Particulate Matter] which results in increased expression of ECEL1 mRNA (PMID 34429070)
- [Particulate Matter results in increased abundance of Nitrates] which results in increased expression of ECH1 mRNA (PMID 35964746)
- [Air Pollutants results in increased abundance of Particulate Matter] which results in increased expression of ECHS1 mRNA (PMID 32579111)
- [Particulate Matter results in increased abundance of Nitrates] which results in increased expression of ECI1 mRNA (PMID 35964746)
- [Particulate Matter results in increased abundance of Nitrates] which results in increased expression of ECI2 mRNA (PMID 35964746)
- [Particulate Matter co-treated with Antigens, Dermatophagoides] results in increased expression of ECM1 mRNA (PMID 34051097)
- [Air Pollutants results in increased abundance of Particulate Matter] which results in increased expression of ECRG4 mRNA (PMID 32579111)
- [Air Pollutants results in increased abundance of Particulate Matter] which results in decreased expression of ECSCR mRNA (PMID 29883952)
- [Air Pollutants results in increased abundance of Particulate Matter] which results in decreased expression of ECT2 mRNA (PMID 36008994)
- [Air Pollutants results in increased abundance of Particulate Matter] which results in increased expression of EDA2R mRNA (PMID 36008994)
- [Air Pollutants results in increased abundance of Particulate Matter] which results in increased expression of EDC4 mRNA (PMID 32579111)
- [Particulate Matter results in increased abundance of Nitrates] which results in increased expression of EDC4 mRNA (PMID 35964746)
- [Air Pollutants results in increased abundance of Particulate Matter] which results in decreased expression of EDEM1 mRNA (PMID 29883952)
- [Particulate Matter results in increased abundance of Nitrates] which results in increased expression of EDEM1 mRNA (PMID 35964746)
- [Particulate Matter results in increased abundance of Nitrates] which results in increased expression of EDF1 mRNA (PMID 35964746)
- [Air Pollutants results in increased abundance of Particulate Matter] which results in increased expression of EDN1 mRNA (PMID 36008994)
- [Particulate Matter co-treated with Free Radicals] results in increased expression of EDN1 mRNA (PMID 38310335)
- [Particulate Matter co-treated with Free Radicals] results in increased expression of EDN1 protein (PMID 38310335)
- [Particulate Matter co-treated with Sulfur Dioxide co-treated with Nitrogen Dioxide] results in increased expression of EDN1 protein (PMID 30090456)
- [Vehicle Emissions results in increased abundance of Particulate Matter] which results in increased expression of EDNRB mRNA (PMID 31568751)
- [Air Pollutants results in increased abundance of Particulate Matter] which results in increased expression of EEF1A1 mRNA (PMID 32579111)
- [Air Pollutants results in increased abundance of Particulate Matter] which results in increased expression of EEF1A2 mRNA (PMID 32579111)
- [Air Pollutants results in increased abundance of Particulate Matter] which results in increased expression of EEF1AKMT1 mRNA (PMID 32579111)
- [Particulate Matter results in increased abundance of Nitrates] which results in increased expression of EEF1AKMT1 mRNA (PMID 35964746)
- [Air Pollutants results in increased abundance of Particulate Matter] which results in decreased expression of EEF1D mRNA (PMID 29883952)
- [Air Pollutants results in increased abundance of Particulate Matter] which results in increased expression of EEF1E1 mRNA (PMID 32579111)
- [Particulate Matter results in increased abundance of Nitrates] which results in increased expression of EEF1G mRNA (PMID 35964746)
- [Air Pollutants results in increased abundance of Particulate Matter] which results in increased expression of EEF2K mRNA (PMID 32579111)
- [Particulate Matter results in increased abundance of Nitrates] which results in increased expression of EEFSEC mRNA (PMID 35964746)
- [Air Pollutants results in increased abundance of Particulate Matter] which results in increased expression of EEIG1 mRNA (PMID 32579111)
- [Air Pollutants results in increased abundance of Particulate Matter] which results in increased expression of EFCC1 mRNA (PMID 29883952)
- [Vehicle Emissions results in increased abundance of Particulate Matter] which results in increased expression of EFHC2 mRNA (PMID 34609516)
- [Air Pollutants results in increased abundance of Particulate Matter] which results in decreased expression of EFNA3 mRNA (PMID 32780721)
- [Air Pollutants results in increased abundance of Particulate Matter] which results in decreased expression of EFS mRNA (PMID 29883952)
- [Particulate Matter results in increased abundance of Nitrates] which results in increased expression of EFTUD2 mRNA (PMID 35964746)
- [Air Pollutants results in increased abundance of Particulate Matter] which affects the expression of EGFL6 mRNA (PMID 32636363)
- [Air Pollutants results in increased abundance of Particulate Matter] which results in decreased expression of EGLN3 mRNA (PMID 36008994)
- [Air Pollutants results in increased abundance of Particulate Matter] which results in increased expression of EGLN3 mRNA (PMID 32780721)
- 2-(2-amino-3-methoxyphenyl)-4H-1-benzopyran-4-one inhibits the reaction [Particulate Matter promotes the reaction [Tobacco Smoke Pollution results in increased expression of EGR1 mRNA]] (PMID 22178768)
